MNXR116805: RXN-11251.c

Reaction: 1-phenyl-7-(3,4-dihydroxyphenyl)-hepta-1,3-dien-5-one (MNXM7998) = (4E,6E)-1-(4-hydroxyphenyl)-7-phenylhepta-4,6-dien-3-one (MNXM9425)
Not balanced or not checked.
Compounds:
- 1-phenyl-7-(3,4-dihydroxyphenyl)-hepta-1,3-dien-5-one (MNXM7998; metacycM:CPD-12202), C19H18O3, charge 0, SMILES O=C(/C=C/C=C/C1=CC=CC=C1)CCC1=CC=C(O)C(O)=C1
- (4E,6E)-1-(4-hydroxyphenyl)-7-phenylhepta-4,6-dien-3-one (MNXM9425; metacycM:CPD-12205), C19H18O2, charge 0, SMILES O=C(/C=C/C=C/C1=CC=CC=C1)CCC1=CC=C(O)C=C1

The same reaction in each source database:
- MetaCyc RXN-11251: (4E,6E)-1-(4-hydroxyphenyl)-7-phenylhepta-4,6-dien-3-one => 1-phenyl-7-(3,4-dihydroxyphenyl)-hepta-1,3-dien-5-one
- ModelSEED rxn21578 (RXN-11251.c): (4E,6E)-1-(4-hydroxyphenyl)-7-phenylhepta-4,6-dien-3-one = 1-phenyl-7-(3,4-dihydroxyphenyl)-hepta-1,3-dien-5-one
